Nfkb2 (nuclear factor kappa B subunit 2)
Rattus norvegicus, PhosphoSitePlus regulatory sites

Protein type: DNA-binding; Oncoprotein; Transcription factor
UniProt: Q5U2Z4

Modified sites with a known effect (2):
- S864 phosphorylation: STEVKEDsAYGSQSV | process: apoptosis, inhibited | note: induces cell survival | PMID 21550382
- S868 phosphorylation: KEDSAYGsQSVEQEA | process: apoptosis, inhibited | note: induces cell survival | PMID 21550382
